A pathway in Bos taurus.

Interactions:
- Ligand leads to NR1I3
- HSP90AA1:NR1I3:DNAJC7 complex leads to NR1I3:Ligand complex + HSP90AA1:DNAJC7 complex
- NR1I3:Ligand complex leads to PBREM (RXRA:NR1I3:Ligand complex) (with RXRA [nucleus])
- RXRA [nucleus] -- Genes [nucleus]
- PBREM [nucleus] -- Genes [nucleus]

Also drawn, without a connecting line: Coregulators (NCOA6, SP1, NCOA1, PPARGC1A, NCOA2, SMC1A); (CYP2C9, CYP2A6 (CYP2A13), CYP2C19, GSTA2, CYP3A5, CYP3A4, CYP2B6); (UGT1A1, UGT1A4, UGT1A6, UGT1A9, UGT1A3); (ABCB1, ABCC2, ABCC3); (CYP4A11, SULT1A1, SULT2A1 (LOC514658), ALAS1, EHHADH, FOXO1); PPP2R4 (PTPA)

Genes and proteins (31): HSP90AA1, NR1I3, RXRA, PTPA, DNAJC7, NCOA6, SP1, NCOA1, PPARGC1A, NCOA2, SMC1A, CYP2C9, ABCB1, UGT1A1, ABCC2, CYP2A13, CYP4A11, CYP2C19, SULT1A1, GSTA2, CYP3A5, LOC514658, CYP3A4, ALAS1, EHHADH, CYP2B6, ABCC3, UGT1A4, UGT1A6, UGT1A3, FOXO1

Metabolites: Ligand (CHEBI:77326)

This is the pathway: Constitutive androstane receptor pathway
Bos taurus pathway, WikiPathways WP3131
This pathway was inferred from Homo sapiens pathway WP2875 with a 89.0% conversion rate.
Classified as: signaling pathway

The Constitutive Androstane Receptor (CAR) is a nuclear receptor and functions as a sensor for xenobiotics. It regulates transcription of genes encoding proteins in metabolism and excretion of xenobiotics

Diagram labels: CAR target genes; Phase 2 metabolism; Multi-drug resistance; Other; Drug and steroid metabolism
Notes on components:
- HSP90AA1: heat shock protein 90kDa alpha (cytosolic), class A member 1
- NR1I3: nuclear receptor subfamily 1, group I, member 3
- RXRA: retinoid X receptor, alpha
- PPP2R4 (PTPA): plays a role in translocation of CAR
- DNAJC7: DnaJ (Hsp40) homolog, subfamily C, member 7
- NCOA6: nuclear receptor coactivator 6
- SP1: Sp1 transcription factor
- NCOA1: nuclear receptor coactivator 1
- PPARGC1A: peroxisome proliferator-activated receptor gamma, coactivator 1 alpha
- NCOA2: nuclear receptor coactivator 2
- SMC1A: structural maintenance of chromosomes 1A
- CYP2C9: cytochrome P450, family 2, subfamily C, polypeptide 9
- ABCB1: ATP-binding cassette, sub-family B (MDR/TAP), member 1
- ABCC2: ATP-binding cassette, sub-family C (CFTR/MRP), member 2
- CYP2A6 (CYP2A13): cytochrome P450, family 2, subfamily A, polypeptide 6
- CYP2C19: cytochrome P450, family 2, subfamily C, polypeptide 19
- SULT1A1: during fasting
- GSTA2: glutathione S-transferase alpha 2
- CYP3A5: cytochrome P450, family 3, subfamily A, polypeptide 5
- CYP3A4: cytochrome P450, family 3, subfamily A, polypeptide 4
- CYP2B6: cytochrome P450, family 2, subfamily B, polypeptide 6
- ABCC3: ATP-binding cassette, sub-family C (CFTR/MRP), member 3
Literature for components:
- RXRA: PMID 15610735, 11803135
- CYP2C9: PMID 18288955
- ABCB1: PMID 12611900
- UGT1A1: PMID 11343253
- ABCC2: PMID 15581595
- CYP2A6 (CYP2A13): PMID 12611900
- CYP4A11: PMID 15581595
- CYP2C19: PMID 18288955
- SULT1A1: PMID 15004031
- GSTA2: PMID 12611900
- CYP3A5: PMID 18288955
- SULT2A1 (LOC514658): PMID 17595319
- CYP3A4: PMID 18288955
- ALAS1: PMID 12611900
- EHHADH: PMID 15581595
- CYP2B6: PMID 18288955
- ABCC3: PMID 15581595
- UGT1A4: PMID 21420387
- UGT1A6: PMID 21420387
- UGT1A9: PMID 21420387
- UGT1A3: PMID 21420387
- FOXO1: PMID 15340055
References:
- Timsit YE et al. (2007) CAR and PXR: the xenobiotic-sensing receptors. Steroids. PMID 17284330
- Willson TM et al. (2002) PXR, CAR and drug metabolism. Nat Rev Drug Discov. PMID 12120277
- Fijten RR et al. (2013) Pathways for ligand activated nuclear receptors to unravel the genomic responses induced by hepatotoxicants. Curr Drug Metab. PMID 24261707
- Maglich JM et al. (2003) Identification of a novel human constitutive androstane receptor (CAR) agonist and its use in the identification of CAR target genes. J Biol Chem. PMID 12611900
- Xu RX et al. (2004) A structural basis for constitutive activity in the human CAR/RXRalpha heterodimer. Mol Cell. PMID 15610735
- Cai Y et al. (2002) The role of hepatocyte RXR alpha in xenobiotic-sensing nuclear receptor-mediated pathways. Eur J Pharm Sci. PMID 11803135
- Pavek P et al. (2008) Xenobiotic-induced transcriptional regulation of xenobiotic metabolizing enzymes of the cytochrome P450 superfamily in human extrahepatic tissues. Curr Drug Metab. PMID 18288955
- Sugatani J et al. (2001) The phenobarbital response enhancer module in the human bilirubin UDP-glucuronosyltransferase UGT1A1 gene and regulation by the nuclear receptor CAR. Hepatology. PMID 11343253
- Handschin C et al. (2005) Regulatory network of lipid-sensing nuclear receptors: roles for CAR, PXR, LXR, and FXR. Arch Biochem Biophys. PMID 15581595
- Maglich JM et al. (2004) The nuclear receptor CAR is a regulator of thyroid hormone metabolism during caloric restriction. J Biol Chem. PMID 15004031
- Echchgadda I et al. (2007) The xenobiotic-sensing nuclear receptors pregnane X receptor, constitutive androstane receptor, and orphan nuclear receptor hepatocyte nuclear factor 4alpha in the regulation of human steroid-/bile acid-sulfotransferase. Mol Endocrinol. PMID 17595319
- Bock KW (2011) From differential induction of UDP-glucuronosyltransferases in rat liver to characterization of responsible ligand-activated transcription factors, and their multilevel crosstalk in humans. Biochem Pharmacol. PMID 21420387
- Kodama S et al. (2004) Nuclear receptors CAR and PXR cross talk with FOXO1 to regulate genes that encode drug-metabolizing and gluconeogenic enzymes. Mol Cell Biol. PMID 15340055